Curated chemical-gene interactions, Comparative Toxicogenomics Database
Organism: Rattus norvegicus

Interactions in context:
- the compound inhibits the reaction [Dexamethasone results in increased expression of TAT mRNA] (PMID 16267830)
- the compound inhibits the reaction [Glucocorticoids results in increased expression of TAT mRNA] (PMID 12882633)
- the compound inhibits the reaction [Hydrocortisone results in increased activity of TAT protein] (PMID 16267830)

Compound: Methyldimethylaminoazobenzene (MeSH D008749)
